Ways of targeting MYC and its transcriptional output using specific signaling pathway, BET bromodomain, and complex inhibitors in MYC-dependent malignancies
Modeling and Targeting MYC Genes in Childhood Brain Tumors. Sonja Hutter, et al. Genes (Basel). 2017 Apr;8(4):107. PMC5406854, F2

Schematic representation of ways of targeting MYC and its transcriptional output using specific signaling pathway, BET bromodomain, and complex inhibitors in MYC-dependent malignancies. Pathway inhibitors (top) target key proteins important for MYC-protein stability and activity. BET bromodomain inhibitors (lower left) compete with BRD4 in binding acetylated histone residues and thus halt the initiation of MYC transcription and subsequent regulation of MYC target genes. Complex inhibitors (lower right) disrupt complex formation and interaction with complex binding sites. MYC/MAX heterodimers bind to enhancer regions (E-BOX elements) and stimulate gene activation. Interaction of MYC/MAX together with MIZ-1, binding to the initiator (INR) region, promotes gene repression []. Disruption of these interactions would diminish gene target regulation and hence tumor progression in MYC-dependent malignancies.

Candidate Homo sapiens genes, from OCR of the figure and alias matching: GSK3B, FBXW7, MYC, AURKA, MAX, BRD4, TEF, POLI
